a 3'-hydroxy,5'-unsubstituted flavanone (cpd37929) in ModelSEED biochemistry

formula C15H2O3R10, charge 0; SMILES *c1cc(*)c(C2(*)Oc3c(*)c(*)c(*)c(*)c3C(=O)C2(*)*)c(*)c1O

Synonyms: 3'-hydroxy-5'-unsubstituted flavanones

ChEBI 138951

Formed in:
- O2 + a 3',5'-unsubstituted flavanone + reduced [NADPH--hemoprotein reductase] <=> H2O + H+ + a 3'-hydroxy,5'-unsubstituted flavanone + oxidized [NADPH--hemoprotein reductase] (rxn48628)
Consumed in:
- O2 + a 3'-hydroxy,5'-unsubstituted flavanone + reduced [NADPH--hemoprotein reductase] <=> H2O + H+ + a 3',5'-dihydroxyflavanone + oxidized [NADPH--hemoprotein reductase] (rxn49226)